MNXR123958: reaction in the MetaNetX namespace

Reaction: mannuronan (MNXM741492) [side 1] = mannuronan (MNXM741492) [side 2]
Mass and charge balanced. Transport between compartments.
Compounds:
- mannuronan (MNXM741492; metacycM:Poly-beta-D-Mannuronate), C30H35O31*2, charge -5, SMILES [*]O[C@@H]1O[C@H](C(=O)[O-])[C@@H](O[C@@H]2O[C@H](C(=O)[O-])[C@@H](O[C@@H]3O[C@H](C(=O)[O-])[C@@H](O[C@@H]4O[C@H](C(=O)[O-])[C@@H](O[C@@H]5O[C@H](C(=O)[O-])[C@@H](O[*])[C@H](O)[C@@H]5O)[C@H](O)[C@@H]4O)[C@H](O)[C@@H]3O)[C@H](O)[C@@H]2O)[C@H](O)[C@@H]1O

The same reaction in each source database:
- MetaCyc TRANS-RXN-269: mannuronan [inside] => mannuronan [outside]
